Relations of Homo sapiens RAPGEF1 in Comparative Toxicogenomics Database, through Pathway Commons
This database curates links between chemicals and genes. Its gene-to-gene pairs are inferred by rule, often only because both genes are linked to the same chemical, so the cited papers may not show a direct effect.

RAPGEF1 has its state changed by AQP7 [PMID 11972053, 32406909]; AQP9 [PMID 11972053, 19341753, 32406909]; AS3MT [PMID 28537708, 32406909]; CTSL [PMID 23968587, 32406909]; GSTO1 [PMID 16930657, 32406909]; PNP [PMID 12928150, 19248796, 32406909]; SLCO1B1 [PMID 16479312, 32406909].
RAPGEF1 is affected by 2,3,7,8-tetrachlorodibenzodioxine [PMID 19684285]; 2-methylcholine [PMID 21179406]; Arsenic [PMID 25304211, 32525701]; Copper [PMID 31162603]; FR900359 [PMID 37730182]; MeIQx [PMID 20816883]; N(alpha)-methyl-L-tryptophan [PMID 31054353]; PhIP [PMID 20816883]; aflatoxin B1 [PMID 30157460]; all-trans-retinoic acid [PMID 33167477]; arsenite(3-) [PMID 32406909]; benzo[a]pyrene [PMID 27901495, 30157460]; benzo[e]pyrene [PMID 30157460]; bisphenol A [PMID 25912373, 29275510, 31601247, 32028606, 32145629, 36232920 and 1 more]; bisphenol F [PMID 31601247]; bortezomib [PMID 20977926]; chelator [PMID 31162603]; cisplatin [PMID 27594783]; cycloheximide [PMID 19684285]; cyclosporin A [PMID 20106945]; dicrotophos [PMID 28302478]; doxorubicin [PMID 29803840]; fulvestrant [PMID 31601247]; lead(0) [PMID 19921347, 28903495]; leflunomide [PMID 28988120].
RAPGEF1 is affected by mercury dichloride [PMID 14551197]; methapyrilene [PMID 30157460]; ozone [PMID 35430440]; paracetamol [PMID 29067470]; rotenone [PMID 29955902]; valproic acid [PMID 23179753].
RAPGEF1 is in a complex with G3BP1.